Pathway: galactose metabolism
Organism: Pasteurella multocida (strain Pm70)

Class: Carbohydrate metabolism

Member: UDP-glucose 4-epimerase, gene galE (PM0286), UniProt Q9CNY5, EC 5.1.3.2
  UDP-alpha-D-glucose = UDP-alpha-D-galactose [RHEA:22168]
  Cofactors: NAD(+)
  Function: Involved in the metabolism of galactose. Catalyzes the conversion of UDP-galactose (UDP-Gal) to UDP-glucose (UDP-Glc) through a mechanism involving the transient reduction of NAD (By similarity).
Member: Galactokinase, gene galK (PM1035), UniProt P57899, EC 2.7.1.6
  alpha-D-galactose + ATP = alpha-D-galactose 1-phosphate + ADP + H(+) [RHEA:13553]
  Location: Cytoplasm
  Evidence for the pathway: by sequence model
